didemnins
Homo sapiens, Comparative Toxicogenomics Database, MeSH C030051

Effects on cell and tissue processes:
- didemnins results in increased apoptotic process, in HL-60 Cells (PMID 10361256)
- Sirolimus inhibits the reaction [didemnins results in increased apoptotic process], in HL-60 Cells (PMID 10361256)
